Possible Homo sapiens genes, matched automatically to the figure's text: CD40, IL1B, TRAF6

Caption: Graphic summary illustration. Inhibition of platelet activation suppress reactive enteric glia and mitigated intestinal barrier dysfunction during sepsis, which is associated with CD40L-CD40 signaling pathway
Paper: Inhibition of platelet activation suppresses reactive enteric glia and mitigates intestinal barrier dysfunction during sepsis. Bo Cheng, et al. Mol Med. 2022;28:137. PMC9673322, F7
Pathway figure: Inhibition of platelet activation suppresses reactive enteric glia and mitigates intestinal barrier dysfunction during sepsis
